Regulon: L20_leader regulon
Species: Lactobacillus plantarum WCFS1
Database: RegPrecise 3
Biological process: Ribosome biogenesis
Regulator family: RF00558
Regulog: L20_leader - Lactobacillaceae
Regulator type: RNA regulatory element
Size: 3 genes in 1 operons
Method: comparative genomics reconstruction; positions are relative to the first gene's start codon

Regulated operons:
Operon infC-rpmI-rplT
  Element: AAAAAAAGCAGAAGC... at -146 (score 88.8)
  infC (lp_1515): Translation initiation factor 3
  rpmI (lp_1516): LSU ribosomal protein L35p
  rplT (lp_1517): LSU ribosomal protein L20p
